UBR4: pathway-derived functional interactions
Reactome functional interaction network. Organism: Homo sapiens.

- UBR4 is acted on by [expression control] EP300.